Target: GAGE2E
Organism: Homo sapiens
Identifier: Q4V326
Protein name: G antigen 2E

Regulation collected from pathway and interaction resources:
Binding partners, no direction known: GMCL2 [HPRD, SPIKE; PMID 16189514, 17145710]

Intercellular roles and location: intracellular